Type: protein
Organism: Homo sapiens

Curated causal relations that act on it:
AKT (protein family: AKT1, AKT2, AKT3) down-regulates [this protein] by phosphorylation at Thr163 (SRRPRRRtFPGVASR).
  Evidence (PMID 23166294; Homo sapiens): The prosurvival kinase akt phosphorylates [this protein] at threonine 163, promoting binding to 14-3-3, dissociation from myc, and sequestration to the cytoplasm. we have mapped the domains of interaction and have discovered that akt phosphorylates [this protein] near this contact region, leading to loss of its association with myc, binding to 14-3-3 proteins, and exclusion from the nucleus.

AKT1 (RAC-alpha serine/threonine-protein kinase) down-regulates [this protein] by phosphorylation at Thr163 (SRRPRRRtFPGVASR).
  Evidence (PMID 23166294; Homo sapiens): The prosurvival kinase akt phosphorylates [this protein] at threonine 163, promoting binding to 14-3-3, dissociation from myc, and sequestration to the cytoplasm. we have mapped the domains of interaction and have discovered that akt phosphorylates [this protein] near this contact region, leading to loss of its association with myc, binding to 14-3-3 proteins, and exclusion from the nucleus.

Regulated entity: CDCA7
Identifier: Q9BWT1
Protein name: Cell division cycle-associated protein 7